cyclic guanosine monophosphate-adenosine monophosphate
Homo sapiens, Comparative Toxicogenomics Database, MeSH C584311

Effects on cell and tissue processes:
- [esculentoside A affects nucleoside monophosphate metabolic process] which results in increased abundance of cyclic guanosine monophosphate-adenosine monophosphate, in Kidney, Organoids (PMID 36460195)
